Pathway figure: Modeling Calcium Signaling in S. cerevisiae Highlights the Role and Regulation of the Calmodulin-Calcineurin Pathway in Response to Hypotonic Shock
Paper: Modeling Calcium Signaling in S. cerevisiae Highlights the Role and Regulation of the Calmodulin-Calcineurin Pathway in Response to Hypotonic Shock. Simone Spolaor, et al. Front Mol Biosci. 2022;9:856030. PMC9158465, F1
Possible Homo sapiens genes, matched automatically to the figure's text: VCX, ATP2C1, PXDNL, CALM1, CALM2, CALM3, KRIT1, CAMKMT

Caption: Graphical schematization of the role and localization of the Ca2+signaling components included in the model, and their mutual regulations. Abbreviations: ER = endoplasmic reticulum, HACS = High Affinity Calcium influx System, CaN = calcineurin, CaM = calmodulin, MS = mechanosensitive.
